L-histidine biosynthesis in Aminomonas aminovorus

Class: Amino-acid biosynthesis

Sub-pathway: L-histidine from 5-phospho-alpha-D-ribose 1-diphosphate
Step 6 of 9: Imidazoleglycerol-phosphate dehydratase, gene hisB, UniProt Q8KY27, EC 4.2.1.19
  D-erythro-1-(imidazol-4-yl)glycerol 3-phosphate = 3-(imidazol-4-yl)-2-oxopropyl phosphate + H2O [RHEA:11040]
  Location: Cytoplasm
  Evidence for the pathway: by sequence model
